A KEGG BRITE hierarchy (part 9 of 34)

## 1. Oxidoreductase reactions
      R02231 Cyclohexanone + Oxygen + NADPH + H+  epsilon-Caprolactone + NADP+ + H2O
      R06622 NADPH + 2-Hydroxycyclohexan-1-one + H+ + Oxygen  NADP+ + 1-Oxa-2-oxo-3-hydroxycycloheptane + H2O
    1.14.13.23
      R01628 3-Hydroxybenzoate + Oxygen + NADPH + H+  3,4-Dihydroxybenzoate + NADP+ + H2O
    1.14.13.24
      R02589 3-Hydroxybenzoate + Oxygen + NADH + H+  2,5-Dihydroxybenzoate + NAD+ + H2O
    1.14.13.25
      R01142 Methane + Oxygen + NADH + H+  Methanol + NAD+ + H2O
      R01143 Methane + Oxygen + NADPH + H+  Methanol + NADP+ + H2O
      R02823 Alkene + Oxygen + NADH + H+  Epoxide + NAD+ + H2O
      R07098 Trichloroethene + NADPH + Oxygen + H+  TCE epoxide + NADP+ + H2O
      R09141 Trichloroethene + NADH + H+ + Oxygen  TCE epoxide + NAD+ + H2O
      R09148 1,1,1-Trichloroethane + NADH + H+ + Oxygen  Trichloroethanol + NAD+ + H2O
    1.14.13.27
      R02561 4-Aminobenzoate + Oxygen + NADH + H+  4-Hydroxyaniline + CO2 + NAD+ + H2O
      R02562 4-Aminobenzoate + Oxygen + NADPH + H+  4-Hydroxyaniline + CO2 + NADP+ + H2O
    1.14.13.29
      R03023 4-Nitrophenol + Oxygen + NADH + H+  4-Nitrocatechol + NAD+ + H2O
    1.14.13.31
      R00828 2-Nitrophenol + Oxygen + 2 NADPH + 2 H+  Catechol + Nitrite + 2 NADP+ + H2O
    1.14.13.32
      R03712 Albendazole + Oxygen + NADPH + H+  Albendazole S-oxide + NADP+ + H2O
    1.14.13.33
      R01296 4-Hydroxybenzoate + Oxygen + NADH + H+  3,4-Dihydroxybenzoate + NAD+ + H2O
      R01298 4-Hydroxybenzoate + Oxygen + NADPH + H+  3,4-Dihydroxybenzoate + NADP+ + H2O
    1.14.13.34
      R04256 Leukotriene E4 + Oxygen + NADPH + H+  20-Hydroxyleukotriene E4 + NADP+ + H2O
    1.14.13.35
      R00980 Anthranilate + Oxygen + NADPH + H+  2,3-Dihydroxybenzoate + Ammonia + NADP+
    1.14.13.38
      R04060 Anhydrotetracycline + Oxygen + NADPH + H+  5a,11a-Dehydrotetracycline + NADP+ + H2O
    1.14.13.39
      R00111 NADPH + 2 N(omega)-Hydroxyarginine + 2 Oxygen + H+  NADP+ + 2 Nitric oxide + 2 L-Citrulline + 2 H2O
      R00557 2 L-Arginine + 4 Oxygen + 3 NADPH + 3 H+  2 Nitric oxide + 2 L-Citrulline + 3 NADP+ + 4 H2O
      R00558 L-Arginine + Oxygen + NADPH + H+  N(omega)-Hydroxyarginine + NADP+ + H2O
    1.14.13.40
      R03998 Anthraniloyl-CoA + Oxygen + 2 NADH + 2 H+  2-Amino-5-oxocyclohex-1-enecarbonyl-CoA + H2O + 2 NAD+
      R03999 Anthraniloyl-CoA + Oxygen + 2 NADPH + 2 H+  2-Amino-5-oxocyclohex-1-enecarbonyl-CoA + H2O + 2 NADP+
    1.14.13.44
      R03964 2-Hydroxybiphenyl + Oxygen + NADH + H+  Biphenyl-2,3-diol + NAD+ + H2O
    1.14.13.46
      R02178 (-)-Menthol + Oxygen + NADPH + H+  p-Menthane-3,8-diol + NADP+ + H2O
    1.14.13.50
      R03982 Pentachlorophenol + Oxygen + NADPH + H+  Chloranil + Cl- + NADP+ + H2O
      R07191 2,3,5,6-Tetrachlorophenol + NADPH + H+ + Oxygen  Tetrachlorohydroquinone + NADP+ + H2O
      R07779 Bromoxynil + 2 NADPH + 2 H+ + Oxygen  2,6-Dibromohydroquinone + 2 NADP+ + Hydrogen cyanide + H2O
    1.14.13.51
      R02995 6-Oxocineole + Oxygen + NADPH + H+  1,6,6-Trimethyl-2,7-dioxabicyclo[3.2.2]nonan-3-one + NADP+ + H2O
    1.14.13.54
      R02210 Progesterone + Oxygen + NADPH + H+  Testosterone acetate + NADP+ + H2O
      R07192 Ketosteroid + NADPH + H+ + Oxygen  Steroid ester + NADP+ + H2O
      R07193 Ketosteroid + NADPH + H+ + Oxygen  Steroid lactone + NADP+ + H2O
      R08205 Androstenedione + NADPH + H+ + Oxygen  Testololactone + NADP+ + H2O
      R08206 17alpha-Hydroxyprogesterone + NADPH + H+ + Oxygen  Androstenedione + Acetate + NADP+ + H2O
    1.14.13.58
      R02449 Benzoyl-CoA + Oxygen + NADPH + H+  3-Hydroxybenzoyl-CoA + NADP+ + H2O
    1.14.13.59
      R00448 L-Lysine + Oxygen + NADPH + H+  N6-Hydroxy-L-lysine + NADP+ + H2O
    1.14.13.61
      R05158 Quinolin-2-ol + Oxygen + NADH + H+  Quinolin-2,8-diol + NAD+ + H2O
    1.14.13.62
      R05154 4-Hydroxyquinoline + Oxygen + NADH + H+  Quinoline-3,4-diol + NAD+ + H2O
    1.14.13.63
      R02515 3-Hydroxyphenylacetate + Oxygen + NADH + H+  Homogentisate + NAD+ + H2O
      R02517 3-Hydroxyphenylacetate + Oxygen + NADPH + H+  Homogentisate + NADP+ + H2O
    1.14.13.64
      R01297 4-Hydroxybenzoate + Oxygen + NADH + H+  Hydroquinone + CO2 + NAD+ + H2O
      R01299 4-Hydroxybenzoate + Oxygen + NADPH + H+  Hydroquinone + CO2 + NADP+ + H2O
      R01629 3,4-Dihydroxybenzoate + Oxygen + NADH + H+  Benzene-1,2,4-triol + CO2 + NAD+ + H2O
      R01630 3,4-Dihydroxybenzoate + Oxygen + NADPH + H+  Benzene-1,2,4-triol + CO2 + NADP+ + H2O
    1.14.13.66
      R03281 2-Hydroxycyclohexan-1-one + Oxygen + NADPH + H+  6-Hydroxyhexan-6-olide + NADP+ + H2O
    1.14.13.69
      R07194 Propylene + NADH + H+ + Oxygen  1,2-Epoxypropane + NAD+ + H2O
      R05444 Ethylene + Oxygen + NADH + H+  Ethylene oxide + NAD+ + H2O
      R05729 Propylene + NADH + H+ + Oxygen  (2R)-1,2-Epoxypropane + NAD+ + H2O
      R05730 Propylene + NADH + H+ + Oxygen  (S)-1,2-Epoxypropane + NAD+ + H2O
      R11901 Vinyl chloride + NADH + H+ + Oxygen  Chloroethylene oxide + NAD+ + H2O
    1.14.13.81
      R06265 Magnesium protoporphyrin monomethyl ester + NADPH + H+ + Oxygen  13(1)-Hydroxy-magnesium-protoporphyrin IX 13-monomethyl ester + NADP+ + H2O
      R06266 13(1)-Hydroxy-magnesium-protoporphyrin IX 13-monomethyl ester + NADPH + H+ + Oxygen  13(1)-Oxo-magnesium-protoporphyrin IX 13-monomethyl ester + NADP+ + 2 H2O
      R06267 13(1)-Oxo-magnesium-protoporphyrin IX 13-monomethyl ester + NADPH + H+ + Oxygen  Divinylprotochlorophyllide + NADP+ + 2 H2O
      R10068 Magnesium protoporphyrin monomethyl ester + 3 NADPH + 3 H+ + 3 Oxygen  Divinylprotochlorophyllide + 3 NADP+ + 5 H2O
    1.14.13.82
      R05274 Vanillate + Oxygen + NADH + H+  3,4-Dihydroxybenzoate + NAD+ + H2O + Formaldehyde
    1.14.13.83
      R05217 Precorrin 3A + Oxygen + NADH + H+  Precorrin 3B + NAD+ + H2O
    1.14.13.84
      R06892 4'-Hydroxyacetophenone + NADPH + H+ + Oxygen  4-Hydroxyphenyl acetate + NADP+ + H2O
    1.14.13.92
      R07201 Phenylacetone + NADPH + H+ + Oxygen  Benzyl acetate + NADP+ + H2O
    1.14.13.101
      R07373 Senecionine + NADPH + H+ + Oxygen  Senecionine N-oxide + NADP+ + H2O
    1.14.13.105
      R06386 (1R,4R)-Dihydrocarvone + NADPH + Oxygen + H+  (4R,7R)-4-Isopropenyl-7-methyl-2-oxo-oxepanone + NADP+ + H2O
      R06388 (1S,4R)-Iso-dihydrocarvone + NADPH + Oxygen + H+  (3S,6R)-6-Isopropenyl-3-methyl-2-oxo-oxepanone + NADP+ + H2O
      R06389 (1S,4S)-Dihydrocarvone + NADPH + Oxygen + H+  (3S,6S)-6-Isopropenyl-3-methyl-2-oxo-oxepanone + NADP+ + H2O
      R06400 (1S,4R)-1-Hydroxy-2-oxolimonene + NADPH + Oxygen + H+  (4R)-7-Hydroxy-4-isopropenyl-7-methyl-2-oxo-oxepanone + NADP+ + H2O
      R08925 (-)-Menthone + NADPH + H+ + Oxygen  (4R,7S)-7-Isopropyl-4-methyloxepan-2-one + NADP+ + H2O
      R09390 (1R,4S)-1-Hydroxy-2-oxolimonene + NADPH + Oxygen + H+  (4S)-7-Hydroxy-4-isopropenyl-7-methyl-2-oxo-oxepanone + NADP+ + H2O
      R09391 (4S)-7-Hydroxy-4-isopropenyl-7-methyl-2-oxo-oxepanone  (3S)-3-Isopropenyl-6-oxoheptanoate
      R09392 (4R)-7-Hydroxy-4-isopropenyl-7-methyl-2-oxo-oxepanone  (3R)-3-Isopropenyl-6-oxoheptanoate
      R06387 (1R,4S)-Iso-dihydrocarvone + NADPH + Oxygen + H+  (4S,7R)-4-Isopropenyl-7-methyl-2-oxo-oxepanone + NADP+ + H2O
    1.14.13.107
      R06398 (R)-Limonene + NADH + Oxygen + H+  Limonene-1,2-epoxide + NAD+ + H2O
      R09385 (S)-Limonene + NADH + H+ + Oxygen  (4S)-Limonene-1,2-epoxide + NAD+ + H2O
      R09389 (S)-Limonene + NADPH + Oxygen + H+  (4S)-Limonene-1,2-epoxide + NADP+ + H2O
      R09393 (R)-Limonene + NADPH + Oxygen + H+  Limonene-1,2-epoxide + NADP+ + H2O
    1.14.13.111
      R09513 Methanesulfonic acid + NADH + H+ + Oxygen  Formaldehyde + NAD+ + Sulfite + H2O
    1.14.13.113
      R09514 Urate + NADH + H+ + Oxygen  5-Hydroxyisourate + NAD+ + H2O
    1.14.13.114
      R08764 6-Hydroxynicotinate + NADH + Oxygen + H+  2,5-Dihydroxypyridine + NAD+ + CO2 + H2O
    1.14.13.122
      R08203 Chlorophyllide + Oxygen + NADPH + H+  7(1)-Hydroxychlorophyllide a + H2O + NADP+
      R08204 7(1)-Hydroxychlorophyllide a + Oxygen + NADPH + H+  Chlorophyllide b + 2 H2O + NADP+
      R10080 Chlorophyllide + 2 Oxygen + 2 NADPH + 2 H+  Chlorophyllide b + 3 H2O + 2 NADP+
    1.14.13.127
      R06786 3-(3-Hydroxyphenyl)propanoic acid + Oxygen + NADH + H+  3-(2,3-Dihydroxyphenyl)propanoate + H2O + NAD+
      R06787 trans-3-Hydroxycinnamate + Oxygen + NADH + H+  trans-2,3-Dihydroxycinnamate + H2O + NAD+
    1.14.13.128
      R07965 7-Methylxanthine + NADH + H+ + Oxygen  Xanthine + NAD+ + Formaldehyde + H2O
      R07966 7-Methylxanthine + NADPH + H+ + Oxygen  Xanthine + NADP+ + Formaldehyde + H2O
    1.14.13.130
      R09586 Pyrrole-2-carboxylate + NADH + H+ + Oxygen  5-Hydroxypyrrole-2-carboxylate + NAD+ + H2O
    1.14.13.131
      R09786 Dimethyl sulfide + Oxygen + NADH + H+  Methanethiol + Formaldehyde + NAD+ + H2O
    1.14.13.135
      R05632 1-Hydroxy-2-naphthoate + NADH + H+ + Oxygen  Naphthalene-1,2-diol + CO2 + NAD+ + H2O
      R09818 1-Hydroxy-2-naphthoate + NADPH + H+ + Oxygen  Naphthalene-1,2-diol + NADP+ + H2O + CO2
    1.14.13.146
      R09867 Taxa-4(20),11(12)-dien-5alpha-acetoxy-10beta-ol + Oxygen + NADPH + H+  10beta,14beta-Dihydroxytaxa-4(20),11-dien-5alpha-yl acetate + NADP+ + H2O
    1.14.13.148
      R05623 Trimethylamine + NADPH + H+ + Oxygen  Trimethylamine N-oxide + NADP+ + H2O
    1.14.13.149
      R09838 Phenylacetyl-CoA + Oxygen + NADPH + H+  2-(1,2-Epoxy-1,2-dihydrophenyl)acetyl-CoA + H2O + NADP+
    1.14.13.153
      R09935 (+)-Sabinene + NADPH + H+ + Oxygen  (+)-cis-Sabinol + NADP+ + H2O
    1.14.13.154
      R05522 Erythromycin D + NADPH + H+ + Oxygen  Erythromycin C + NADP+ + H2O
      R05521 Erythromycin B + NADPH + H+ + Oxygen  Erythromycin + NADP+ + H2O
    1.14.13.160
      R10044 [(1R)-2,2,3-Trimethyl-5-oxocyclopent-3-enyl]acetyl-CoA + Oxygen + NADPH + H+  [(2R)-3,3,4-Trimethyl-6-oxo-3,6-dihydro-1H-pyran-2-yl]acetyl-CoA + NADP+ + H2O
    1.14.13.161
      R10045 (+)-Camphor + NADPH + H+ + Oxygen  (+)-6-exo-Hydroxycamphor + NADP+ + H2O
    1.14.13.163
      R09472 6-Hydroxy-3-succinoylpyridine + 2 NADH + 2 H+ + Oxygen  2,5-Dihydroxypyridine + Succinate semialdehyde + 2 NAD+ + H2O
    1.14.13.167
      R05258 p-Benzoquinone + Nitrite + NADP+ + H2O  4-Nitrophenol + Oxygen + NADPH + H+
    1.14.13.168
      R10181 Indolepyruvate + NADPH + H+ + Oxygen  Indole-3-acetate + NADP+ + H2O + CO2
    1.14.13.170
      R10154 1-Deoxy-11-oxopentalenate + NADPH + H+ + Oxygen  Pentalenolactone D + NADP+ + H2O
    1.14.13.171
      R10155 1-Deoxy-11-oxopentalenate + NADPH + H+ + Oxygen  Neopentalenolactone D + NADP+ + H2O
    1.14.13.172
      R07709 Salicylate + NADH + Oxygen + H+  2,5-Dihydroxybenzoate + NAD+ + H2O
      R07710 Salicylate + NADPH + Oxygen + H+  2,5-Dihydroxybenzoate + NADP+ + H2O
    1.14.13.178
      R07955 Caffeine + NADH + H+ + Oxygen  Theobromine + NAD+ + Formaldehyde + H2O
      R07956 Caffeine + NADPH + H+ + Oxygen  Theobromine + NADP+ + Formaldehyde + H2O
      R07957 1,7-Dimethylxanthine + NADH + H+ + Oxygen  7-Methylxanthine + NAD+ + Formaldehyde + H2O
      R07958 1,7-Dimethylxanthine + NADPH + H+ + Oxygen  7-Methylxanthine + NADP+ + Formaldehyde + H2O
      R07973 Theophylline + NADH + H+ + Oxygen  3-Methylxanthine + NAD+ + Formaldehyde + H2O
      R07974 Theophylline + NADPH + H+ + Oxygen  3-Methylxanthine + NADP+ + Formaldehyde + H2O
      R07969 1-Methylxanthine + NADH + H+ + Oxygen  Xanthine + NAD+ + Formaldehyde + H2O
      R07970 1-Methylxanthine + NADPH + H+ + Oxygen  Xanthine + NADP+ + Formaldehyde + H2O
    1.14.13.179
      R07961 Theobromine + NADH + H+ + Oxygen  7-Methylxanthine + NAD+ + Formaldehyde + H2O
      R07962 Theobromine + NADPH + H+ + Oxygen  7-Methylxanthine + NADP+ + Formaldehyde + H2O
      R07967 3-Methylxanthine + NADH + H+ + Oxygen  Xanthine + NAD+ + Formaldehyde + H2O
      R07968 3-Methylxanthine + NADPH + H+ + Oxygen  Xanthine + NADP+ + Formaldehyde + H2O
      R07939 Caffeine + NADPH + Oxygen + H+  1,7-Dimethylxanthine + NADP+ + Formaldehyde + H2O
      R07954 Caffeine + NADH + H+ + Oxygen  1,7-Dimethylxanthine + NAD+ + Formaldehyde + H2O
      R07975 Theophylline + NADH + H+ + Oxygen  1-Methylxanthine + NAD+ + Formaldehyde + H2O
      R07976 Theophylline + NADPH + H+ + Oxygen  1-Methylxanthine + NADP+ + Formaldehyde + H2O
    1.14.13.180
      R06683 Aklavinone + NADPH + H+ + Oxygen  epsilon-Rhodomycinone + NADP+ + H2O
    1.14.13.181
      R06688 13-Deoxydaunorubicin + NADPH + H+ + Oxygen  13-Dihydrodaunorubicin + NADP+ + H2O
      R06689 13-Dihydrodaunorubicin + NADPH + H+ + Oxygen  Daunorubicin + NADP+ + 2 H2O
      R06690 Daunorubicin + NADPH + H+ + Oxygen  Doxorubicin + NADP+ + H2O
      R06691 13-Deoxycarminomycin + NADPH + H+ + Oxygen  13-Dihydrocarminomycin + NADP+ + H2O
      R06692 13-Dihydrocarminomycin + NADPH + H+ + Oxygen  Carminomycin + NADP+ + 2 H2O
    1.14.13.182
      R10467 2-Heptyl-4(1H)-quinolone + NADH + H+ + Oxygen  2-Heptyl-3-hydroxy-quinolone + NAD+ + H2O
    1.14.13.187
      R10662 dTDP-beta-L-evernosamine + NADPH + H+ + Oxygen  dTDP-N-hydroxy-beta-L-evernosamine + NADP+ + H2O
      R10663 dTDP-N-hydroxy-beta-L-evernosamine + NADPH + H+ + Oxygen  dTDP-2,3,6-trideoxy-3-C-methyl-4-O-methyl-3-nitroso-beta-L-arabino-hexopyranose + NADP+ + 2 H2O
      R10664 dTDP-beta-L-evernosamine + 2 NADPH + 2 H+ + 2 Oxygen  dTDP-2,3,6-trideoxy-3-C-methyl-4-O-methyl-3-nitroso-beta-L-arabino-hexopyranose + 2 NADP+ + 3 H2O
    1.14.13.189
      R10725 5-Methyl-1-naphthoate + NADPH + H+ + Oxygen  3-Hydroxy-5-methyl-1-naphthoate + NADP+ + H2O
    1.14.13.195
      R10789 L-Ornithine + NADPH + H+ + Oxygen  N5-Hydroxy-L-ornithine + NADP+ + H2O
    1.14.13.196
      R10789 L-Ornithine + NADPH + H+ + Oxygen  N5-Hydroxy-L-ornithine + NADP+ + H2O
      R10790 L-Ornithine + NADH + H+ + Oxygen  N5-Hydroxy-L-ornithine + NAD+ + H2O
    1.14.13.200
      R06704 Tetracenomycin A2 + 2 Oxygen + H2O + 2 NADPH + 2 H+  Tetracenomycin C + 2 NADP+ + 2 H2O
      R10954 Tetracenomycin B2 + 2 Oxygen + H2O + 2 NADPH + 2 H+  8-Demethyltetracenomycin C + 2 NADP+ + 2 H2O
    1.14.13.208
      R09555 Benzoyl-CoA + NADPH + H+ + Oxygen  2,3-Epoxy-2,3-dihydrobenzoyl-CoA + NADP+ + H2O
    1.14.13.209
      R11056 2-Hydroxybenzoyl-CoA + NADH + H+ + Oxygen  Gentisyl-CoA + NAD+ + H2O
    1.14.13.210
      R09234 4-Methyl-5-nitrocatechol + NADPH + Oxygen + H+  2-Hydroxy-5-methylquinone + NADP+ + Nitrite + H2O
      R11150 4-Methyl-5-nitrocatechol + NADH + Oxygen + H+  2-Hydroxy-5-methylquinone + NAD+ + Nitrite + H2O
    1.14.13.211
      R11151 Rifampicin + NADH + Oxygen + H+  2-Hydroxy-2,27-secorifampicin + NAD+ + H2O
      R11152 Rifampicin + NADPH + Oxygen + H+  2-Hydroxy-2,27-secorifampicin + NADP+ + H2O
    1.14.13.212
      R11153 1,3,7-Trimethyluric acid + NADH + H+ + Oxygen  1,3,7-Trimethyl-5-hydroxyisourate + NAD+ + H2O
    1.14.13.215
      R11155 Protoasukamycin + NADH + H+ + Oxygen  4-Hydroxyprotoasukamycin + NAD+ + H2O
    1.14.13.216
      R11156 Asperlicin C + NADH + H+ + Oxygen  Asperlicin E + NAD+ + H2O
      R11157 Asperlicin C + NADPH + H+ + Oxygen  Asperlicin E + NADP+ + H2O
    1.14.13.217
      R11134 Protodeoxyviolaceinic acid + NADPH + Oxygen + H+  Protoviolaceinic acid + NADP+ + H2O
      R11158 Protodeoxyviolaceinic acid + NADH + H+ + Oxygen  Protoviolaceinic acid + NAD+ + H2O
    1.14.13.218
      R11346 5-Methylphenazine-1-carboxylate + NADH + Oxygen  Pyocyanine + NAD+ + CO2 + H2O
      R11578 Phenazine-1-carboxylate + NADH + Oxygen + H+  1-Hydroxyphenazine + NAD+ + CO2 + H2O
    1.14.13.219
      R05249 Resorcinol + Oxygen + NADPH + H+  Benzene-1,2,4-triol + NADP+ + H2O
    1.14.13.220
      R11347 Resorcinol + NADH + H+ + Oxygen  Benzene-1,2,4-triol + NAD+ + H2O
    1.14.13.222
      R11382 Aurachin C + NADH + H+ + Oxygen  4-Hydroxy-2-methyl-3-oxo-4-[(2E,6E)-farnesyl]-3,4-dihydroquinoline 1-oxide + NAD+ + H2O
      R11383 Aurachin C + NADPH + H+ + Oxygen  4-Hydroxy-2-methyl-3-oxo-4-[(2E,6E)-farnesyl]-3,4-dihydroquinoline 1-oxide + NADP+ + H2O
      R11384 Aurachin C + NADH + H+ + Oxygen  Aurachin C epoxide + NAD+ + H2O
      R11385 Aurachin C + NADPH + H+ + Oxygen  Aurachin C epoxide + NADP+ + H2O
      R11386 Aurachin C epoxide  4-Hydroxy-2-methyl-3-oxo-4-[(2E,6E)-farnesyl]-3,4-dihydroquinoline 1-oxide
    1.14.13.223
      R11424 3-Hydroxy-4-methylanthranilyl-[aryl-carrier protein] + NADH + H+ + Oxygen  3,5-Dihydroxy-4-methylanthranilyl-[aryl-carrier protein] + NAD+ + H2O
    1.14.13.224
      R11132 Protodeoxyviolaceinic acid + Oxygen + NADPH + H+  Deoxyviolaceinic acid + NADP+ + H2O
      R11135 Protoviolaceinic acid + Oxygen + NADPH + H+  Violaceinic acid + NADP+ + H2O
      R11373 Protoviolaceinic acid + Oxygen + NADH + H+  Violaceinic acid + NAD+ + H2O
      R11374 Protodeoxyviolaceinic acid + Oxygen + NADH + H+  Deoxyviolaceinic acid + NAD+ + H2O
    1.14.13.225
      R11425 [F-actin]-L-methionine + NADPH + Oxygen + H+  [F-actin]-L-methionine-(R)-S-oxide + NADP+ + H2O
    1.14.13.226
      R10704 Acetone + NADPH + H+ + Oxygen  Methyl acetate + NADP+ + H2O
    1.14.13.227
      R10702 Propane + NADH + H+ + Oxygen  Propan-2-ol + NAD+ + H2O
    1.14.13.228
      R11446 (-)-Jasmonic acid + NADPH + H+ + Oxygen  trans-12-Hydroxyjasmonic acid + NADP+ + H2O
    1.14.13.229
      R11447 tert-Butyl alcohol + NADPH + H+ + Oxygen  2-Methylpropane-1,2-diol + NADP+ + H2O
    1.14.13.230
      R11448 Butane + NADH + H+ + Oxygen  1-Butanol + NAD+ + H2O
    1.14.13.231
      R11449 Tetracycline + NADPH + H+ + Oxygen  11a-Hydroxytetracycline + NADP+ + H2O
      R11525 Oxytetracycline + NADPH + H+ + Oxygen  11a-Hydroxyoxytetracycline + NADP+ + H2O
      R11526 Chlortetracycline + NADPH + H+ + Oxygen  11a-Hydroxy-7-chlortetracycline + NADP+ + H2O
    1.14.13.232
      R05463 6-Methylpretetramide + NADPH + Oxygen + H+  4-Hydroxy-6-methylpretetramide + NADP+ + H2O
      R09190 6-Methylpretetramide + 2 NADPH + 2 H+ + 2 Oxygen  4-Keto-anhydrotetracycline + 2 NADP+ + 2 H2O
    1.14.13.233
      R05462 4-Hydroxy-6-methylpretetramide + NADPH + Oxygen + H+  4-Keto-anhydrotetracycline + NADP+ + H2O
      R09190 6-Methylpretetramide + 2 NADPH + 2 H+ + 2 Oxygen  4-Keto-anhydrotetracycline + 2 NADP+ + 2 H2O
    1.14.13.234
      R09198 5a,11a-Dehydrotetracycline + NADPH + H+ + Oxygen  5a,11a-Dehydrooxytetracycline + NADP+ + H2O
    1.14.13.235
      R11730 Indole-3-acetate + NADH + H+ + Oxygen  (2-Hydroxy-1H-indol-3-yl)acetate + NAD+ + H2O
    1.14.13.236
      R05666 Toluene + NADH + H+ + Oxygen  4-Cresol + NAD+ + H2O
    1.14.13.237
      R11804 omega-(Methylthio)alkyl-glucosinolate + NADPH + H+ + Oxygen  omega-(Methylsulfinyl)alkyl-glucosinolate + NADP+ + H2O
    1.14.13.238
      R11805 Dimethylamine + NADPH + H+ + Oxygen  Methylamine + Formaldehyde + NADP+ + H2O
    1.14.13.239
      R11875 L-Carnitine + NADH + H+ + Oxygen  (3R)-3-Hydroxy-4-oxobutanoate + Trimethylamine + NAD+ + H2O
      R11911 L-Carnitine + NADPH + H+ + Oxygen  (3R)-3-Hydroxy-4-oxobutanoate + Trimethylamine + NADP+ + H2O
    1.14.13.240
      R08768 2-Polyprenylphenol + NADPH + H+ + Oxygen  2-Polyprenyl-6-hydroxyphenol + NADP+ + H2O
      R04987 2-Octaprenylphenol + Oxygen + NADPH + H+  2-Octaprenyl-6-hydroxyphenol + NADP+ + H2O
    1.14.13.241
      R04570 3-Hydroxy-4-hydroxymethyl-2-methylpyridine-5-carboxylate + Oxygen + NADPH + H+  2-(Hydroxymethyl)-3-(acetamidomethylene)succinate + NADP+
    1.14.13.242
      R03385 3-Hydroxy-2-methylpyridine-5-carboxylate + Oxygen + NADH + H+  2-(Acetamidomethylene)succinate + NAD+
      R03386 3-Hydroxy-2-methylpyridine-5-carboxylate + Oxygen + NADPH + H+  2-(Acetamidomethylene)succinate + NADP+
    1.14.13.243
      R03560 Toluene + Oxygen + NADH + H+  o-Cresol + NAD+ + H2O
      R03608 o-Cresol + Oxygen + NADH + H+  2,3-Dihydroxytoluene + NAD+ + H2O
    1.14.13.244
      R10043 Phenol + Oxygen + NADH + H+  Catechol + NAD+ + H2O
      R10042 Benzene + Oxygen + NADH + H+  Phenol + NAD+ + H2O
    1.14.13.245
      R12319 Dimethyl sulfide + NADH + H+ + Oxygen  Dimethyl sulfoxide + NAD+ + H2O
      R12320 Dimethyl sulfoxide + NADH + H+ + Oxygen  Dimethyl sulfone + NAD+ + H2O
    1.14.13.246
      R12357 3beta-Hydroxy-4,4-dimethylsteroid + NADH + H+ + Oxygen  3beta-Hydroxy-4beta-hydroxymethyl-4alpha-methylsteroid + NAD+ + H2O
      R12358 3beta-Hydroxy-4beta-hydroxymethyl-4alpha-methylsteroid + NADH + H+ + Oxygen  3beta-Hydroxy-4beta-formyl-4alpha-methylsteroid + NAD+ + 2 H2O
      R12359 3beta-Hydroxy-4beta-formyl-4alpha-methylsteroid + NADH + H+ + Oxygen  3beta-Hydroxy-4alpha-methylsteroid-4beta-carboxylate + NAD+ + H2O
      R12360 3beta-Hydroxy-4,4-dimethylsteroid + 3 NADH + 3 H+ + 3 Oxygen  3beta-Hydroxy-4alpha-methylsteroid-4beta-carboxylate + 3 NAD+ + 4 H2O
    1.14.13.247
      R12511 Stachydrine + NADH + H+ + Oxygen  N-Methyl-L-proline + Formaldehyde + NAD+ + H2O
      R12512 Stachydrine + NADPH + H+ + Oxygen  N-Methyl-L-proline + Formaldehyde + NADP+ + H2O
    1.14.13.248
      R12907 L-Aspartate + 3 NADPH + 3 H+ + 3 Oxygen  (2S)-2-Nitrobutanedioate + 3 NADP+ + 4 H2O
      R12908 L-Aspartate + NADPH + H+ + Oxygen  N-Hydroxy-L-aspartate + NADP+ + H2O
      R12909 N-Hydroxy-L-aspartate + NADPH + H+ + Oxygen  N,N-Dihydroxy-L-aspartate + NADP+ + H2O
      R12910 N,N-Dihydroxy-L-aspartate  (2S)-2-Nitrosobutanedioate + H2O
      R12911 (2S)-2-Nitrosobutanedioate + NADPH + H+ + Oxygen  (2S)-2-Nitrobutanedioate + NADP+ + H2O
    1.14.13.249
      R12912 3-Amino-4-hydroxybenzoate + NADPH + H+ + Oxygen  3-Amino-2,4-dihydroxybenzoate + NADP+ + H2O
    1.14.13.250
      R12921 N(omega)-Methyl-L-arginine + 2 NADH + 2 H+ + 3 Oxygen  N(delta)-Hydroxy-N(omega)-methyl-N(omega)-nitroso-L-citrulline + 2 NAD+ + 3 H2O
      R12922 N(omega)-Methyl-L-arginine + NADH + H+ + Oxygen  N(delta)-Hydroxy-N(omega)-methyl-L-arginine + NAD+ + H2O
      R12923 N(delta)-Hydroxy-N(omega)-methyl-L-arginine + NADH + H+ + Oxygen  N(delta),N'(omega)-Dihydroxy-N(omega)-methyl-L-arginine + NAD+ + H2O
      R12924 N(delta),N'(omega)-Dihydroxy-N(omega)-methyl-L-arginine + Oxygen  N(delta)-Hydroxy-N(omega)-methyl-N(omega)-nitroso-L-citrulline + H2O
    1.14.13.251
      R13016 Betaine + NADH + H+ + Oxygen  N,N-Dimethylglycine + NAD+ + Formaldehyde + H2O
    1.14.13.252
      R13286 Putrescine + NADPH + H+ + Oxygen  N-Hydroxyputrescine + NADP+ + H2O
    1.14.13.253
      R13408 2-Polyprenyl-3-methyl-6-methoxy-1,4-benzoquinone + NADH + Oxygen  2-Polyprenyl-3-methyl-5-hydroxy-6-methoxy-1,4-benzoquinone + NAD+ + H2O
    1.14.13.-
      R00069 Hydantoin-5-propionate + Hydrogen peroxide  4-Imidazolone-5-propanoate + Oxygen + H2O
      R01260 L-Amino acid + Oxygen + NADPH  N-Hydroxy-amino acid + NADP+ + H2O
      R01452 Cholesterol + Oxygen + NADPH + H+  Cholesterol-5alpha,6alpha-epoxide + NADP+ + H2O
      R01453 Cholesterol + Oxygen + NADPH + H+  Cholesterol-5beta,6beta-epoxide + NADP+ + H2O
      R02383 Tyramine + Oxygen + NADH + H+  Dopamine + NAD+ + H2O
      R02550 Benzyl alcohol + 2 Oxidized ferredoxin + H2O  Toluene + Oxygen + 2 Reduced ferredoxin + 2 H+
      R03562 Toluene + Oxygen + NADPH + H+  3-Cresol + NADP+ + H2O
      R04009 Aldoxime + CO2  2-Oxoacid oxime
      R04789 5-Cholestene + Oxygen + NADPH + H+  5,6beta-Epoxy-5beta-cholestane + NADP+ + H2O
      R04790 5-Cholestene + NADPH + Oxygen + H+  5,6alpha-Epoxy-5alpha-cholestane + NADP+ + H2O
      R04947 N-Hydroxy-amino acid + Acceptor  2-Oxoacid oxime + Reduced acceptor
      R04980 2-Hexaprenylphenol + Oxygen + NADPH  2-Hexaprenyl-6-hydroxyphenol + NADP+ + H2O
      R05281 Toluene-4-sulfonate + Oxygen + NADH + H+  4-Sulfobenzyl alcohol + NAD+ + H2O
      R05418 2,4,5-Trichlorophenoxyacetic acid + Oxygen + NADH + H+  2,4,5-Trichlorophenol + Glyoxylate + NAD+ + H2O
      R05448 2,6-Dichlorophenol + Oxygen + NADH + H+  2,6-Dichlorohydroquinone + NAD+ + H2O
      R05450 2-Hydroxyphenylacetate + Oxygen + NADH + H+  Homogentisate + NAD+ + H2O
      R05653 Phenanthrene + Oxygen + NADH + H+  Phenanthrene-9,10-oxide + H2O + NAD+
      R05654 Phenanthrene + Oxygen + NADH + H+  Phenanthrene-1,2-oxide + H2O + NAD+
      R05655 Phenanthrene + Oxygen + NADH + H+  1-Phenanthrol + H2O + NAD+
      R06352 Levopimaradiene  Levopimarinol
      R06353 Neoabietadiene  Neoabietinol
      R06355 Levopimarinol  Levopimarinal
      R06356 Neoabietinol  Neoabietal
      R06406 alpha-Pinene + NADH + H+ + Oxygen  alpha-Pinene-oxide + NAD+ + H2O
      R06572 Coniferyl aldehyde + NADPH + H+ + Oxygen  5-Hydroxyconiferaldehyde + NADP+ + H2O
      R06573 Coniferyl alcohol + NADPH + H+ + Oxygen  5-Hydroxyconiferyl alcohol + NADP+ + H2O
      R06579 4-Hydroxycinnamyl aldehyde  Caffeic aldehyde
      R06851 Hydroquinone + NADPH + H+ + Oxygen  Benzene-1,2,4-triol + NADP+ + H2O
      R06865 3-Hexaprenyl-4-hydroxybenzoate + Oxygen  3-Hexaprenyl-4,5-dihydroxybenzoate + H2O
      R06884 Bisphenol A + NADH + H+ + Oxygen  2,2-Bis(4-hydroxyphenyl)-1-propanol + NAD+ + H2O
      R06890 4-Ethylphenol + NADPH + H+ + Oxygen  1-(4'-Hydroxyphenyl)ethanol + NADP+ + H2O
      R06916 1-Methylnaphthalene + Oxygen + NADH + H+  1-Hydroxymethylnaphthalene + NAD+ + H2O
      R06926 2-Methylnaphthalene + Oxygen + NADH + H+  (2-Naphthyl)methanol + NAD+ + H2O
      R06945 Cyclohexane + Oxygen + NADH + H+  Cyclohexanol + NAD+ + H2O
      R07430 6-Oxocampestanol + Oxygen + NADPH  Cathasterone + NADP+ + H2O
      R07436 p-Coumaroyl-CoA  Caffeoyl-CoA
      R07440 Ferulate + NADPH + H+ + Oxygen  5-Hydroxyferulic acid + NADP+ + H2O
      R07554 (2'S)-Deoxymyxol 2'-(2,4-di-O-methyl-alpha-L-fucoside)  (3R,2'S)-Myxol 2'-(2,4-di-O-methyl-alpha-L-fucoside)
      R07556 (2'S)-Deoxymyxol 2'-alpha-L-fucoside  (3R,2'S)-Myxol 2'-alpha-L-fucoside
      R07558 beta-Carotene + 2 Reduced ferredoxin + H+ + Oxygen  beta-Cryptoxanthin + 2 Oxidized ferredoxin + H2O
      R07559 beta-Cryptoxanthin + 2 Reduced ferredoxin + H+ + Oxygen  Zeaxanthin + 2 Oxidized ferredoxin + H2O
      R07561 Echinenone + 2 Reduced ferredoxin + H+ + Oxygen  3'-Hydroxyechinenone + 2 Oxidized ferredoxin + H2O
      R07663 Toluene-4-sulfonate + Oxygen  4-Cresol + Sulfate
      R07665 3-Cresol + Oxygen + NADH + H+  3-Hydroxybenzyl alcohol + NAD+ + H2O
      R07711 Liquiritigenin + NADPH + H+ + Oxygen  6,7,4'-Trihydroxyflavanone + NADP+ + H2O
      R07826 4-Coumarate  Caffeate
      R07836 Thiobenzamide + Oxygen + NADPH + H+  Thiobenzamide S-oxide + NADP+ + H2O
      R07837 Thiobenzamide S-oxide + NADPH + H+ + Oxygen  Thiobenzamide S,S-dioxide + NADP+ + H2O
      R08604 Tryptamine + Oxygen + NADPH  N-Hydroxyl-tryptamine + H2O + NADP+
      R08655 L-Homophenylalanine + 2 Oxygen + 2 NADPH + 2 H+  3-Phenylpropionaldoxim + 2 NADP+ + CO2 + 3 H2O
      R08664 L-Leucine + 2 Oxygen + 2 NADPH + 2 H+  3-Methylbutyraldehyde oxime + 3 H2O + 2 NADP+ + CO2
      R08684 Amino acid + 2 Oxygen + 2 NADPH + 2 H+  Aldoxime + 2 NADP+ + 3 H2O + CO2
      R08838 Benzoate + NADPH + Oxygen  Salicylate + NADP+ + H2O
      R08984 N1,N5,N10-Tricoumaroyl spermidine  N1,N5,N10-Tricaffeoyl spermidine
      R08986 N1,N5,N10-Triferuloyl spermidine  N1,N5,N10-Tri(hydroxyferuloyl) spermidine
      R08990 5-Deoxystrigol  Strigol
      R08998 Psoralen + NADPH + Oxygen + H+  Bergaptol + NADP+ + H2O
      R09108 Palustradiene  Palustradienol
      R09109 Palustradienol  Palustradienal
      R09112 Isopimara-7,15-diene  Isopimaradienol
      R09113 Isopimaradienol  Isopimaradienal
      R09141 Trichloroethene + NADH + H+ + Oxygen  TCE epoxide + NAD+ + H2O
      R09353 Premithramycin B + NADPH + H+ + Oxygen  Mithramycin DK + NADP+ + CO2
      R10350 3-Geranylgeranylindole + Oxygen + NADPH + H+  10,11-Epoxy-3-geranylgeranylindole + NADP+ + H2O
      R10351 Emindole SB + Oxygen + NADPH + H+  14,15-Epoxyemindole SB + NADP+ + H2O
      R10356 Paspaline B + NADPH + H+ + Oxygen  12-Demethyl-11,12-dehydropaspaline + NADP+ + H2O + Formate
      R10357 12-Demethyl-11,12-dehydropaspaline + Oxygen + NADPH + H+  beta-PC-M6 + NADP+ + H2O
      R10358 beta-PC-M6 + Oxygen + NADPH + H+  13-Desoxypaxilline + NADP+ + 2 H2O
      R10359 13-Desoxypaxilline + NADPH + H+ + Oxygen  Paxilline + NADP+ + H2O
      R10362 Paspalicine + Oxygen + NADPH + H+  Paspalinine + NADP+ + H2O
      R10366 13-Desoxyterpendole I + NADPH + H+ + Oxygen  Terpendole I + NADP+ + H2O
      R10367 20,21-Diprenylterpendole I + 3 Oxygen + 3 NADPH + 3 H+  Lolitriol + 3 NADP+ + 4 H2O
      R10371 Paspaline + 2 NADPH + 2 H+ + 2 Oxygen  Paspaline B + 2 NADP+ + 3 H2O
      R10373 Paspaline + Oxygen + NADPH + H+  Terpendole E + NADP+ + H2O
      R10376 Terpendole E + 4 NADPH + 4 Oxygen + 4 H+  13-Desoxyterpendole I + Formate + 4 NADP+ + 5 H2O
      R10379 12-Demethyl-11,12-dehydropaspaline + 3 Oxygen + 3 NADPH + 3 H+  Terpendole I + 3 NADP+ + 3 H2O
      R10692 20,21-Diprenylterpendole J + 3 Oxygen + 3 NADPH + 3 H+  Lolitrem E + 3 NADP+ + 4 H2O
      R10694 20,21-Diprenylterpendole C + 3 Oxygen + 3 NADPH + 3 H+  Lolitrem B + 3 NADP+ + 4 H2O
      R10875 Mycinamicin VIII + NADPH + Oxygen + H+  Mycinamicin VII + NADP+ + H2O
      R10877 Mycinamicin IV + NADPH + Oxygen + H+  Mycinamicin V + NADP+ + H2O
      R10878 Mycinamicin V + NADPH + Oxygen + H+  Mycinamicin II + NADP+ + H2O
      R10879 Mycinamicin IV + NADPH + Oxygen + H+  Mycinamicin I + NADP+ + H2O
      R11107 Aminopyrrolnitrin + 2 NADPH + 2 Oxygen + 2 H+  Pyrrolnitrin + 2 NADP+ + 2 H2O
      R11197 4-Hydroxyisophthalate + Oxygen + NADH + H+  3,4-Dihydroxybenzoate + H2O + NAD+ + CO2
      R11198 4-Hydroxyisophthalate + Oxygen + NADPH + H+  3,4-Dihydroxybenzoate + H2O + NADP+ + CO2
      R12051 Aurachin D + NADPH + H+ + Oxygen  Aurachin C + NADP+ + H2O
      R12052 Aurachin B + NADPH + H+ + Oxygen  Aurachin B epoxide + NADP+ + H2O
      R12053 Aurachin B + NADH + H+ + Oxygen  Aurachin B epoxide + NAD+ + H2O
      R12658 2-Polyprenyl-6-methoxyphenol + Oxygen  2-Methoxy-6-all-trans-polyprenyl-1,4-benzoquinol + H2O
      R12827 Agroclavine + NADPH + H+ + Oxygen  Elymoclavine + NADP+ + H2O
      R12828 Elymoclavine + 2 NADPH + 2 H+ + 2 Oxygen  Paspalic acid + 2 NADP+ + 3 H2O
      R13589 N1-Hydroxy-N1-succinylputrescine + Oxygen + NADH  4-[[(3S)-4-Amino-3-hydroxybutyl]-hydroxyamino]-4-oxobutanoic acid + H2O + NAD+
      R13590 N1-Hydroxy-N1-succinylputrescine + Oxygen + NADPH  4-[[(3S)-4-Amino-3-hydroxybutyl]-hydroxyamino]-4-oxobutanoic acid + H2O + NADP+
      R13593 1,3-Diaminopropane + NADPH + H+ + Oxygen  N4-Hydroxy-1-aminopropane + NADP+ + H2O
      R13598 Cadaverine + FADH2 + Oxygen  N-Hydroxycadaverine + FAD + H2O
  1.14.14 With reduced flavin or flavoprotein as one donor, and incorporation of one atom of oxygen into the other donor
    1.14.14.1
      R04122 [Reduced NADPH---hemoprotein reductase] + Alkane + Oxygen  [Oxidized NADPH---hemoprotein reductase] + ROH + H2O
      R01842 Androstenedione + [Reduced NADPH---hemoprotein reductase] + Oxygen  7alpha-Hydroxyandrost-4-ene-3,17-dione + [Oxidized NADPH---hemoprotein reductase] + H2O
      R02354 Estrone + H+ + Oxygen + NADH  2-Hydroxyestrone + NAD+ + H2O
      R02355 Estrone + H+ + Oxygen + NADPH  2-Hydroxyestrone + NADP+ + H2O
      R02356 Estrone + H+ + Oxygen + NADPH  16alpha-Hydroxyestrone + NADP+ + H2O
      R02503 Testosterone + [Reduced NADPH---hemoprotein reductase] + Oxygen  7alpha-Hydroxytestosterone + [Oxidized NADPH---hemoprotein reductase] + H2O
      R03088 Estradiol-17beta + H+ + Oxygen + NADH  2-Hydroxyestradiol + NAD+ + H2O
      R03089 Estradiol-17beta + H+ + Oxygen + NADPH  Estriol + NADP+ + H2O
      R03090 Estradiol-17beta + H+ + Oxygen + NADPH  2-Hydroxyestradiol + NADP+ + H2O
      R03408 Dehydroepiandrosterone + H+ + Oxygen + NADPH  16alpha-Hydroxydehydroepiandrosterone + NADP+ + H2O
      R03629 Melatonin + [Reduced NADPH---hemoprotein reductase] + Oxygen  6-Hydroxymelatonin + [Oxidized NADPH---hemoprotein reductase] + H2O
      R03697 Morphine + [Oxidized NADPH---hemoprotein reductase] + Formaldehyde + H2O  Codeine + [Reduced NADPH---hemoprotein reductase] + Oxygen
      R04121 [Reduced NADPH---hemoprotein reductase] + Fatty acid + Oxygen  alpha-Hydroxy fatty acid + [Oxidized NADPH---hemoprotein reductase] + H2O
      R05259 Parathion + [Reduced NADPH---hemoprotein reductase] + Oxygen  Paraoxon + [Oxidized NADPH---hemoprotein reductase] + Sulfur + H2O
      R07000 Naphthalene + NADPH + Oxygen + H+  (1R,2S)-Naphthalene 1,2-oxide + NADP+ + H2O
      R07001 Naphthalene + NADPH + Oxygen + H+  (1S,2R)-Naphthalene 1,2-oxide + NADP+ + H2O
      R07021 1-Nitronaphthalene + NADPH + Oxygen + H+  1-Nitronaphthalene-7,8-oxide + NADP+ + H2O
      R07022 1-Nitronaphthalene + NADPH + Oxygen + H+  1-Nitronaphthalene-5,6-oxide + NADP+ + H2O
      R07042 15(S)-HPETE  15H-11,12-EETA
      R07043 15(S)-HPETE  11H-14,15-EETA
      R07044 15H-11,12-EETA + H2O  11,12,15-THETA
      R07045 11H-14,15-EETA + H2O  11,14,15-THETA
      R07046 Arachidonate + [Reduced NADPH---hemoprotein reductase] + Oxygen  19(S)-HETE + [Oxidized NADPH---hemoprotein reductase] + H2O
      R07048 Arachidonate + Oxygen + NADPH + H+  14,15-EET + NADP+ + H2O
      R07050 Arachidonate + Oxygen + NADPH + H+  11,12-EET + NADP+ + H2O
      R07051 Arachidonate + Oxygen + NADPH + H+  8,9-EET + NADP+ + H2O
      R07052 Arachidonate + Oxygen + NADPH + H+  5,6-EET + NADP+ + H2O
      R07054 Arachidonate + Oxygen + NADPH + H+  16(R)-HETE + NADP+ + H2O
      R07055 Linoleate + Oxygen + NADPH + H+  9(10)-EpOME + NADP+ + H2O
      R07056 Linoleate + Oxygen + NADPH + H+  12(13)-EpOME + NADP+ + H2O
      R07079 Benzo[a]pyrene + NADPH + Oxygen + H+  Benzo[a]pyrene-9,10-oxide + NADP+ + H2O
      R07080 Benzo[a]pyrene + NADPH + Oxygen + H+  Benzo[a]pyrene-7,8-oxide + NADP+ + H2O
      R07081 Benzo[a]pyrene + NADPH + Oxygen + H+  Benzo[a]pyrene-4,5-oxide + NADP+ + H2O
      R07085 Benzo[a]pyrene-7,8-dihydrodiol + NADPH + Oxygen + H+  Benzo[a]pyrene-7,8-dihydrodiol-9,10-oxide + NADP+ + H2O
      R07087 9-Hydroxybenzo[a]pyrene + NADPH + Oxygen + H+  9-Hydroxybenzo[a]pyrene-4,5-oxide + NADP+ + H2O
      R07098 Trichloroethene + NADPH + Oxygen + H+  TCE epoxide + NADP+ + H2O
      R07099 Trichloroethene + NADPH + Oxygen + H+  Chloral + NADP+ + H2O
      R07939 Caffeine + NADPH + Oxygen + H+  1,7-Dimethylxanthine + NADP+ + Formaldehyde + H2O
      R07943 1,7-Dimethylxanthine  1-Methylxanthine
      R07945 1,7-Dimethylxanthine  1,7-Dimethyluric acid
      R08265 Morphine + [Reduced NADPH---hemoprotein reductase] + Oxygen  Normorphine + Formaldehyde + [Oxidized NADPH---hemoprotein reductase] + H2O
      R08267 Tamoxifen + NADPH + Oxygen + H+  Hydroxytamoxifen + NADP+ + H2O
      R08270 N-Desmethyltamoxifen + NADPH + Oxygen + H+  Endoxifen + NADP+ + H2O
      R08286 Ifosfamide  Dechloroethylcyclophosphamide + Chloroacetaldehyde
      R08287 Ifosfamide  2-Dechloroethylifosfamide + Chloroacetaldehyde
      R08293 Lidocaine  Monoethylglycinexylidide
      R08294 Lidocaine + NADPH + Oxygen + H+  3-Hydroxylidocaine + NADP+ + H2O
      R08312 Carbamazepine + NADPH + H+ + Oxygen  Carbamazepine-10,11-epoxide + NADP+ + H2O
      R08343 Citalopram  Demethylcitalopram
      R08344 Citalopram  Citalopram N-oxide
      R08345 Demethylcitalopram  Didemethylcitalopram
      R08390 Retinoate + [Reduced NADPH---hemoprotein reductase] + Oxygen  all-trans-18-Hydroxyretinoic acid + [Oxidized NADPH---hemoprotein reductase] + H2O
      R08391 Retinoate + NADPH + H+ + Oxygen  all-trans-5,6-Epoxyretinoic acid + NADP+ + H2O
      R08392 Retinoate + [Reduced NADPH---hemoprotein reductase] + Oxygen  all-trans-4-Hydroxyretinoic acid + [Oxidized NADPH---hemoprotein reductase] + H2O
      R09404 Aflatoxin B1 + Oxygen + NADPH + H+  Aflatoxin Q1 + H2O + NADP+

This hierarchy is Enzymatic Reactions.
KEGG BRITE hierarchy br08201
